Organism: Homo sapiens
EC: 6.2.1.2, 6.2.1.25
Location: Mitochondrion matrix
General function: Involved in catalytic activity
Specific function: Has medium-chain fatty acid:CoA ligase activity with broad substrate specificity (in vitro). Acts on acids from C(4) to C(11) and on the corresponding 3-hydroxy- and 2,3- or 3,4-unsaturated acids (in vitro) (By similarity).
Domains: AMP-binding (PF00501), DUF4009 (PF13193)

Reactions:
reaction R01176 (experimental data)

Pathways:
Butanoate metabolism (map00650)

Associated metabolites:
Magnesium; Manganese; Palmityl-CoA; Heptadecanoyl CoA; Stearoyl-CoA; Eicosanoyl-CoA; Acetyl-CoA; Propionyl-CoA; Butyryl-CoA; Pentanoyl-CoA; Heptanoyl-CoA; Octanoyl-CoA; Nonanoyl-CoA; Decanoyl-CoA (n-C10:0CoA); Undecanoyl-CoA; Lauroyl-CoA; Tetracosanoyl-CoA; Crotonoyl-CoA; Glutaconyl-CoA; trans-2-Hexenoyl-CoA; (2E)-Octenoyl-CoA; (2E)-Decenoyl-CoA; (2E)-Tetradecenoyl-CoA; 3Z-dodecenoyl-CoA; (2E)-Dodecenoyl-CoA; Isobutyryl-CoA; 2-Methylhexanoyl-CoA; Isovaleryl-CoA; Pristanoyl-CoA; Butyric acid; Valeric acid; Caproic acid; Heptanoic acid; Pelargonic acid; Undecanoic acid; 2-Methylbutyryl-CoA; Acrylyl-CoA; (2E)-Hexadecenoyl-CoA; trans-Octadec-2-enoyl-CoA; Hexanoyl-CoA; Adenosine triphosphate; Coenzyme A; Adenosine monophosphate; Pyrophosphate

Gene Ontology:
Biological process: triglyceride homeostasis; medium-chain fatty-acyl-CoA metabolic process; glucose homeostasis; fatty acid metabolic process
Cellular component: mitochondrion; mitochondrial matrix
Function: catalytic activity
Molecular function: butyrate-CoA ligase activity; ATP binding; metal ion binding
Process: metabolic process

References:
PMID 14702039, PMID 15489334, PMID 15616553, PMID 10493829, PMID 19345228, PMID 12654705, PMID 16521160

Protein: Acyl-coenzyme A synthetase ACSM2A, mitochondrial (gene ACSM2A, UniProt Q08AH3, HMDBP08699, locus 16p12.3); also called Acyl-CoA synthetase medium-chain family member 2A, Butyrate--CoA ligase 2A, Butyryl-coenzyme A synthetase 2A, Middle-chain acyl-CoA synthetase 2A